Regulon: IscR regulon
Organism: Clostridium beijerincki NCIMB 8052
Source: RegPrecise 3
Regulator type: Transcription factor
Regulation mode: repressor
Size: 5 genes in 2 operons
Method: comparative genomics reconstruction; positions are relative to the first gene's start codon
Biological process: Iron-sulfur cluster biogenesis
Effector: Iron-sulfur cluster redox state
Regulator family: Rrf2
Regulator locus tag: Cbei_1097
Regulog: IscR - Clostridia-1

Regulated operons:
- iscR-iscS-iscU-trmU. Site: CAAAAGCCGAGTATTTTGGTAAGATATAA at -105 (score 5.7). Genes: iscR (Cbei_1097): Iron-sulfur cluster assembly transcription factor IscR; iscS (Cbei_1098): Cysteine desulfurase (EC 2.8.1.7); iscU (Cbei_1099): Iron-sulfur cluster assembly scaffold protein IscU/NifU-like; trmU (Cbei_1100): tRNA (5-methylaminomethyl-2-thiouridylate)-methyltransferase (EC 2.1.1.61).
- cysK. Site: TTATAACATAGTAAACTGATAAGAATTAT at -55 (score 5.2). Genes: cysK (Cbei_4356): Cysteine synthase (EC 2.5.1.47).
